EC 2.7.7.48: RNA-directed RNA polymerase (BRENDA) (part 8 of 17)
Reaction: nucleoside triphosphate + RNAn = diphosphate + RNAn+1

Protein in Yellow fever virus: i.e. YFV [Tonelli 2009]; YFV [Villordo 2009]; studied in [Konkolova 2020, BRENDA reference 760229]
Natural substrates and products in Yellow fever virus: NS5 is the largest and the most conserved of the flavivirus proteins. It contains an N-terminal methyl transferase domain and a C-terminal RdRp domain. The main enzymatic activity observed in extracts of infected cells with endogenous templates is the elongation of already initiated RNA synthesis [Villordo 2009]
Substrates and products in Yellow fever virus: formation of an RNA-RNA complex between the 5' and 3' terminal nucleotides of the viral genome is necessary for polymerase activity, template specificity for a flavivirus RdRp, analysis and mechanism, overview. Viral protein NS5 has the ability to bind RNA with high affinity [Villordo 2009]; ATP + RNAn -> diphosphate + RNAn+1 [Konkolova 2020]; CTP + RNAn -> diphosphate + RNAn+1 [Konkolova 2020]; GTP + RNAn -> diphosphate + RNAn+1 [Konkolova 2020]; UTP + RNAn -> diphosphate + RNAn+1 [Konkolova 2020]
Inhibitors (-) in Yellow fever virus: 1-(2,5-difluorophenyl)-3-(2,5-difluorophenyl)triazene [Tonelli 2009]; 1-(2,5-difluorophenyl)-3-(3'-trifluoromethylphenyl)triazene [Tonelli 2009]; 1-(2,5-difluorophenyl)-3-phenyltriazene [Tonelli 2009]; 1-(2,5-difluorophenyl)azopyrrolidine [Tonelli 2009]; 1-(3,4-dichlorophenyl)azopyrrolidine [Tonelli 2009]; 1-(3-bromophenyl)azopiperidine [Tonelli 2009]; 1-(3-bromophenyl)azopyrrolidine [Tonelli 2009]; 1-(3-chloro)-3-phenyltriazene N-methyl [Tonelli 2009]; 1-(3-chlorophenyl)azopiperidine [Tonelli 2009]; 1-(3-chlorophenyl)azopyrrolidine [Tonelli 2009]; 1-(3-nitrophenyl)-3-(3'-nitrophenyl)triazene [Tonelli 2009]; 1-(3-nitrophenyl)-3-methyl-3-phenyltriazene [Tonelli 2009]; 1-(3-nitrophenyl)-3-phenyltriazene [Tonelli 2009]; 1-(3-nitrophenyl)azopiperidine [Tonelli 2009]; 1-(3-nitrophenyl)azopyrrolidine [Tonelli 2009]; 1-(3-trifluoromethylphenyl)azopyrrolidine [Tonelli 2009]; 1-(4-bromophenyl)azopiperidine [Tonelli 2009]; 1-(4-bromophenyl)azopyrrolidine [Tonelli 2009]; 1-(4-chlorophenyl)azopiperidine [Tonelli 2009]; 1-(4-chlorophenyl)azopyrrolidine [Tonelli 2009]; 1-(4-methoxyphenyl)azopyrrolidine [Tonelli 2009]; 1-(4-methylphenyl)-3-methyl-3-phenyltriazene [Tonelli 2009]; 1-(4-nitrophenyl)azopyrrolidine [Tonelli 2009]; 1-methyl-4-(2,5-difluorophenylazo)piperazine [Tonelli 2009]; 1-methyl-4-(phenylazo)piperazine [Tonelli 2009]; 1-phenyl-3-(3'-trifluoromethylphenyl)triazene [Tonelli 2009]; 1-phenyl-3-benzyltriazene [Tonelli 2009]; 1-phenyl-3-methyl-3-benzyltriazene [Tonelli 2009]; 1-phenyl-3-phenyltriazene [Tonelli 2009]; 1-phenyl-azopiperidine [Tonelli 2009]; 1-phenyl-azopyrrolidine [Tonelli 2009]; 1-phenylazo-4-oxopiperidine [Tonelli 2009]; 1-[1-(2,5-difluorophenyl)-3-(3-trifluoromethylphenyl)-triazen-3-yl]-N,N-dimethyl-3-propanamine [Tonelli 2009]; 1-[1-(2,5-difluorophenyl)-3-phenyltriazen-3-yl]-N,N-dimethyl-3-propanamine [Tonelli 2009]; 1-[1-(2,6-difluorophenyl)-3-phenyltriazen-3-yl]-N,N-dimethyl-3-propanamine [Tonelli 2009]; 1-[1-(3-nitrophenyl)-3-phenyltriazen-3-yl]-N,N-dimethyl-3-propanamine [Tonelli 2009]; 2'-C-ethynylcytidine [Tonelli 2009]; 2'-C-methylguanosine [Tonelli 2009]; 2,3-dimethyl-N-{[(1S,9aR)-9a-methyloctahydro-2H-quinolizin-1-yl]methyl}-4-[(E)-phenyldiazenyl]aniline [Tonelli 2009]; 2,3-dimethyl-N-{[(1S,9aR)-9a-methyloctahydro-2H-quinolizin-1-yl]methyl}-4-{(E)-[3-(trifluoromethyl)phenyl]diazenyl}aniline [Tonelli 2009]; 3-(3-nitrophenylazo)cytisine [Tonelli 2009]; 3-(4-chlorophenylazo)cytisine [Tonelli 2009]; 3-[(1S,9aR)-octahydro-2H-quinolizin-1-ylmethyl]-1-phenyl-3-(trifluoromethylphenyl)triazene [Tonelli 2009]
Inhibitors (-) in Yellow fever virus: 4-phenylazo-1-(phenyl)piperazine [Tonelli 2009]; 4-phenylazo-1-(pyrimidin-2'-yl)piperazine [Tonelli 2009]; 4-[(E)-(2,4-difluorophenyl)diazenyl]-N-[[(1S,9aR)-9a-methyloctahydro-2H-quinolizin-1-yl]methyl]-5,6,7,8-tetrahydronaphthalen-1-amine} [Tonelli 2009]; 4-[(E)-(2,5-difluorophenyl)diazenyl]-N-[[(1S,9aR)-9a-methyloctahydro-2H-quinolizin-1-yl]methyl]-5,6,7,8-tetrahydronaphthalen-1-amine} [Tonelli 2009]; 6-azauridine [Tonelli 2009]; acycloguanosine [Tonelli 2009]; Ethyl 4-(phenylazo)-piperazincarboxylate [Tonelli 2009]; RdRp inhibition and antiviral potencies of the inhibitor compounds, overview [Tonelli 2009]; Mycophenolic acid [Tonelli 2009]; N'-[4-(2,5-difluorophenylazo)phenyl]-N,N-dimethylpropane-1,3-diamine [Tonelli 2009]; N'-[4-(2,6-difluorophenylazo)phenyl]-N,N-dimethylpropane-1,3-diamine [Tonelli 2009]; N,N-dimethyl-1-(1,3-diphenyltriazen-3-yl)-3-propanamine [Tonelli 2009]; N,N-dimethyl-1-[1-(4-nitrophenyl)-3-phenyltriazen-3-yl]-3-propanamine [Tonelli 2009]; N,N-dimethyl-1-[1-phenyl-3-(3-trifluoromethylphenyl)triazen-3-yl]-3-propanamine [Tonelli 2009]; N,N-dimethyl-1-[3-phenyl-1-(p-tolyl)triazen-3-yl]-3-propanamine [Tonelli 2009]; N,N-dimethyl-N'-4-(4'-tolylazo)phenylpropane-1,3-diamine [Tonelli 2009]; N,N-dimethyl-N'-[4-(3-nitrophenylazo)phenyl]propane-1,3-diamine [Tonelli 2009]; N,N-dimethyl-N'-[4-(4-nitrophenylazo)phenyl]propane-1,3-diamine [Tonelli 2009]; N-[[(1S,9aR)-9a-methyloctahydro-2H-quinolizin-1-yl]methyl]-4-[(E)-phenyldiazenyl]-5,6,7,8-tetrahydronaphthalen-1-amine} [Tonelli 2009]; N-[[(1S,9aR)-9a-methyloctahydro-2H-quinolizin-1-yl]methyl]-4-[(E)-[3-(trifluoromethyl)phenyl]diazenyl]-5,6,7,8-tetrahydronaphthalen-1-amine} [Tonelli 2009]; ribavirin [Tonelli 2009]; [N,N-dimethyl-N'-(4-phenylazophenyl)]propane-1,3-diamine [Tonelli 2009]; remdesivir triphosphate (remdesivir or its derivatives have the potential to become broad-spectrum antiviral agent effective against many RNA viruses) [Konkolova 2020]
IC50 in Yellow fever virus: 0.00026 mM for remdesivir triphosphate (pH and temperature not specified in the publication) [Konkolova 2020]
Function in Yellow fever virus: physiological function (Flavivirus replication occurs on the ER and is regulated by many mechanisms and factors. NS5, which consists of a C-terminal RNA-dependent RNA polymerase (RdRp) domain and an N-terminal methyltransferase domain, plays a pivotal role in genome replication and capping. The C-terminal RdRp domain acts as the polymerase for RNA synthesis and cooperates with diverse viral proteins to facilitate productive RNA proliferation within the replication complex. RdRp recognizes the initiation site of the genome via an RdRp-UTR interaction, the interaction between RdRp and NS3 promotes NTPase and helicase activity, and the interaction between the RdRp and the MTase is involved in new RNA synthesis. The RdRp is indispensable for flavivirus replication because of not only its own polymerase activity, but also its interactions with other viral proteins and RNAs, which leads to efficient genomic RNA replication) [BRENDA reference 760229]
Source tissue in Yellow fever virus: RdRp activity is associated with heavy cytoplasmic membrane fractions in the host cell, a large fraction of the polymerase is also found in the nucleus of YFV-infected cells [Villordo 2009]
Cloning in Yellow fever virus: expression in Escherichia coli [Konkolova 2020]
Names used in Yellow fever virus: RDRP [Tonelli 2009, Villordo 2009, Konkolova 2020, BRENDA reference 760229]; RNA-dependent RNA-polymerase [Tonelli 2009]; NS5 [Konkolova 2020]; RNA-dependent RNA polymerase [Konkolova 2020, BRENDA reference 760229]; NS5 (consists of a C-terminal RNA-dependent RNA polymerase domain and an N-terminal methyltransferase domain) [BRENDA reference 760229]

Protein in Enterovirus C: expressed in Escherichia coli [Plotch 1989, Gohara 2000]; HeLa cells infected with [Tershak 1982]; studied in [Arnold 2004a, Arnold 2004b, Gohara 2004, Boerner 2005, Marcotte 2007, Freistadt 2007, Spagnolo 2010, Shu 2016, Kim 2019]; expressed in Escherichia coli BL-21 [Thompson 2004]; strains 3D and 3AB [Strauss 2007]; a picorna virus [Shatskaya 2013b]
Natural substrates and products in Enterovirus C: nucleoside triphosphate + RNAn -> diphosphate + RNAn+1 [Spagnolo 2010, Kim 2019]
Substrates and products in Enterovirus C: nucleoside triphosphate + RNAn -> diphosphate + RNAn+1 (poly(A)-dependent oligo(U)-primed poly(U) polymerase activity. In the presence of an oligo(U) primer, the enzyme catalyzes the synthesis of a full-length copy of either poliovirus or globin RNA templates. In the absence of added primer, RNA products up to twice the length of the template are synthesized) [Plotch 1989]; nucleoside triphosphate + RNAn -> diphosphate + RNAn+1 [Tershak 1982, Gohara 2000, Marcotte 2007, Freistadt 2007]; nucleoside triphosphate + RNAn <=> diphosphate + RNAn+1 (kinetic mechanism for single nucleotide incorporation catalyzed by poliovirus polymerase in presence of Mg2+) [Arnold 2004a]; nucleoside triphosphate + RNAn -> diphosphate + RNAn+1 (RdRP incorporation of incorrect nucleosides is inefficient, making precise determination of kinetic parameters experimentally challenging. The fidelity for poliovirus polymerase 3Dpol ranges from 12000 to 1000000 for transition mutations and 32000 to 43000000 for transversion mutations) [Freistadt 2007]; nucleoside triphosphate + RNAn -> diphosphate + RNAn+1 (VPg (a peptide comprising the 3B region of protein 3AB) is the 22-residue soluble product of 3AB cleavage and serves as the protein primer for RNA replication) [Strauss 2007]; nucleoside triphosphate + RNAn -> diphosphate + RNAn+1 (substrate is HP1 RNA) [Spagnolo 2010]; the conservative lysine residue K359 in motif D is a dynamic element whose position inside the polymerase molecule may determine the velocity of the enzymatic reaction [Shatskaya 2013b]
Metals and ions in Enterovirus C: Mg2+ (stimulates) [Gohara 2000]; Mn2+ (stimulates to a higher extent than Mg2+, poly(rU) polymerase activity using dT15/rA30) [Gohara 2000]; Mg2+ (kinetic mechanism for single nucleotide incorporation catalyzed by poliovirus polymerase in presence of Mg2+) [Arnold 2004a]; Mg2+ (using Mg2+ as the divalent cation cofactor, the enzyme can use both the first conformational-change step and the phosphoryl-transfer step to distinguish between correct and incorrect nucleotides) [Arnold 2004b]; Mn2+ (using Mn2+ as the cofactor, the ability to diminish the rate of phosphoryl transfer for incorrect nucleotides relative to correct nucleotides is lost completely, leaving only the conformational-change step for selection of the correct nucleotide) [Arnold 2004b]; Mg2+ [Spagnolo 2010]
Activators (+) in Enterovirus C: polypeptide Vpg (serves as a primer for addition of the first nucleotide during synthesis of both positive and negative strands. Efficiency and specificity of Vpg uridylylation by picornavirus polymerases is greatly influenced by allosteric effects of ligand binding that are likely to be relevant during viral replicative cyle) [Boerner 2005]
Inhibitors (-) in Enterovirus C: guanidine (blocks the initiation step of RNA synthesis in vitro) [Tershak 1982]; heparin (100 nM heparin rapidly inactivates 3Dpol by inhibiting reinitiation) [Freistadt 2007]; NTP (3Dpol is inhibited by NTP concentrations higher than 2 mM) [Freistadt 2007]
Specific activity in Enterovirus C: activities of wild-type and deletion and point mutation mutant enzymes on HP1 RNA substrate, overview [Spagnolo 2010]
Function in Enterovirus C: physiological function (the enzyme is required for replication of the genomes of positive-strand RNA viruses occuring in highly oligomeric complexes on the cytosolic surfaces of the intracellular membranes of infected host cells) [Spagnolo 2010]; viral enzymes contain unique structure elements on the N-terminus of the molecule that are not common for polymerases of other types. The element that is adjacent to the N-terminus of the subdomain fingers, and is therefore sometimes called the fingertips, interacts with the C-terminal subdomain (thumb), resulting in transformation of the catalytic cavity into the passthrough tunnel. Therefore, this structure is called a closed hand, in contrast to such structures as prokaryotic DNA polymerases or reverse transcriptase in which the catalytic cavity has the shape of an open trough, i.e. the fingers and thumb subdomains are distanced (the structure of an open hand), structural elements of viral rNA polymerases, overview. The Gly64 in the polymerase molecule binds through hydrogen with N-terminal Gly1, which, in turn, interacts with the amino acid residues from the fingers subdomain (Ala239 and Leu241). Formation of the active site by palm conservative elements [Shatskaya 2013b]; several structural states of the poliovirus RdRP nucleotide addition cycle (NAC) reveal a unique palm domain-based active site closure mechanism and propose a six-state NAC model including a hypothetical state representing translocation intermediates. NTP recognition and translocation mechanisms in viral RdRPs and uniqueness of the viral RdRPs compared with other processive polymerases, modelling, overview [Shu 2016]; physiological function (viral RNA-dependent RNA polymerases (RdRPs) play essential roles in viral genome replication and transcription) [Shu 2016]
Localisation in Enterovirus C: vesicle (3AB is a membrane-binding protein responsible for the localization of the polymerase to the membranous vesicles at which replication occurs) [Strauss 2007]
Variants in Enterovirus C: a mutant is generated as a result of the deletion of a trinucleotide in the N-terminal portion of the coding region, pT7-POL(TRP-). The protein expressed from this mutant lacks a tryptophan residue normally present at the fifth amino acid from the N-terminal glycine. This protein has no detectable enzymatic activity. Mutant pT7-POL(AvII), which lacks the C-terminal 53 amino acids of the normal protein is also inactive [Plotch 1989]; D238A (poly(rU) polymerase activity determined by using dT15/rA30 in presence of Mn2+ is 45% of the activity of the wild-type enzyme. AMP incorporation in presence of Mg2+, at 0.1 mM ATP, is 0.24% of the activity of the wild-type enzyme. AMP incorporation in presence of Mn2+, at 0.1 mM ATP, is 1.9% of the activity of the wild-type enzyme) [Gohara 2000]; D238E (poly(rU) polymerase activity determined by using dT15/rA30 in presence of Mn2+ is 45% of the activity of the wild-type enzyme. AMP incorporation in presence of Mg2+, at 0.1 mM ATP, is 0.04% of the activity of the wild-type enzyme. AMP incorporation in presence of Mn2+, at 0.1 mM ATP, is 0.74% of the activity of the wild-type enzyme) [Gohara 2000]; D238F (poly(rU) polymerase activity determined by using dT15/rA30 in presence of Mn2+ is 4.4% of the activity of the wild-type enzyme. No AMP incorporation activity in presence of Mn2+ or Mg2+) [Gohara 2000]; D238N (poly(rU) polymerase activity determined by using dT15/rA30 in presence of Mn2+ is 45% of the activity of the wild-type enzyme. AMP incorporation in presence of Mg2+, at 0.1 mM ATP, is 0.05% of the activity of the wild-type enzyme. AMP incorporation in presence of Mn2+, at 0.1 mM ATP, is 0.797% of the activity of the wild-type enzyme) [Gohara 2000]; D238V (poly(rU) polymerase activity determined by using dT15/rA30 in presence of Mn2+ is 11% of the activity of the wild-type enzyme. No AMP incorporation activity in presence of Mn2+ or Mg2+) [Gohara 2000]; N297A (poly(rU) polymerase activity determined by using dT15/rA30 in presence of Mn2+ is 89% of the activity of the wild-type enzyme. AMP incorporation in presence of Mg2+, at 0.1 mM ATP, is 11.2% of the activity of the wild-type enzyme. AMP incorporation in presence of Mn2+, at 0.1 mM ATP, is 4.5% of the activity of the wild-type enzyme) [Gohara 2000]; N297D (poly(rU) polymerase activity determined by using dT15/rA30 in presence of Mn2+ is 89% of the activity of the wild-type enzyme. AMP incorporation in presence of Mg2+, at 0.1 mM ATP, is 38.2% of the activity of the wild-type enzyme. AMP incorporation in presence of Mn2+, at 0.1 mM ATP, is 21.2% of the activity of the wild-type enzyme) [Gohara 2000]
Variants in Enterovirus C: N297Q (poly(rU) polymerase activity determined by using dT15/rA30 in presence of Mn2+ is about 35% of the activity of the wild-type enzyme. AMP incorporation in presence of Mg2+, at 0.1 mM ATP, is 1.4% of the activity of the wild-type enzyme. AMP incorporation in presence of Mn2+, at 0.1 mM ATP, is 0.72% of the activity of the wild-type enzyme) [Gohara 2000]; N297V (poly(rU) polymerase activity determined by using dT15/rA30 in presence of Mn2+ is about 55% of the activity of the wild-type enzyme. AMP incorporation in presence of Mg2+, at 0.1 mM ATP, is 15.3% of the activity of the wild-type enzyme. AMP incorporation in presence of Mn2+, at 0.1 mM ATP, is 4.9% of the activity of the wild-type enzyme) [Gohara 2000]; D238A (mutation destabilizes the catalytically competent enzyme-primer/template-NTP complex and reduces the efficiency of phosphoryl transfer) [Gohara 2004]; N297A (mutation destabilizes the catalytically competent enzyme-primer/template-NTP complex and reduces the efficiency of phosphoryl transfer) [Gohara 2004]; G1A (mutant is only partially active and the N-terminal hydrogen-bonding network is partly disrupted) [Marcotte 2007]; G64S (inactive) [Marcotte 2007]; L446D (mutant with disrupt interface I of 3Dpol) [Marcotte 2007]; R455D (mutant with disrupt interface I of 3Dpol) [Marcotte 2007]; D328A/D329A (site-directed mutagenesis) [Spagnolo 2010]; D339A/S341A/D349A (site-directed mutagenesis, the mutant shows a partial loss of oligomerization with the less severe viral phenotype) [Spagnolo 2010]; L446N/R455A/R456A (site-directed mutagenesis, catalytically complete inactive mutant) [Spagnolo 2010]; L446N/R455A/R456A/D328A/D329A (site-directed mutagenesis, catalytically complete inactive mutant) [Spagnolo 2010]; generation of mutant 3D polymerase plasmids through splicing by overlapping extension PCR. Mutation of the active site of 3D polymerase does not impede its ability to oligomerize or to participate in functional complexes, the catalytically inactive polymerases participate productively in functional oligomer formation and catalysis. But polymerases containing mutations in the amino terminus, which lead to altered contacts in the folded polymerase and mutations in a known polymerase-polymerase interaction in the two-dimensional protein lattice, cannot participate in functional RNA replication complexes [Spagnolo 2010]; R455A/R456A (site-directed mutagenesis, catalytically complete inactive mutant) [Spagnolo 2010]; V33A/F34A (site-directed mutagenesis) [Spagnolo 2010]
Variants in Enterovirus C: V391L (naturally occuring mutant, temperature-sensitive mutant. Some function of V391L polymerase other than its catalytic activity can be supplemented at the nonpermissive temperature, most likely via the formation of oligomeric structures on the surface of membranous vesicles that facilitate the tethering of the active enzyme) [Spagnolo 2010]; G64S (mutation of the key structural element of the alpha-helix in poliovirus RdRP, leads to the appearance of virus that reproduced better than the wild-type, the mutation stabilizes the interaction f Gly64 with residues Ala239 and Leu241 of the fingers subdomain) [Shatskaya 2013b]; IF-KH I331F/K359H (the mutant is competent for copy-choice recombination) [Kim 2019]; IF-PS-KH I331F/P356S/K359H (the triple mutant replicates even faster but still exhibits a significant reduction in the rate of replication relative to wild-type enzyme. The virus is impaired substantially for recombination in cells) [Kim 2019]; K359H (the mutant enzyme catalyzes nucleotidyl transfer at a rate 10fold lower than wild-type. K359H poliovirus is genetically unstable and acquires mutations encoding two second-site amino acid substitutions after a few passages in cell cultures) [Kim 2019]; K359R (the mutant enzyme catalyzes nucleotidyl transfer at a rate 10fold lower than wild-type) [Kim 2019]; PS-KH P356S/K359H (the mutant is competent for forced-copy-choice recombination) [Kim 2019]
Subunits in Enterovirus C: structure of the RNA polymerase of poliovirus (1RA6) with subdomains fingers, palm, and thumb. Molecular dynamics simulations [Shatskaya 2013b]
pH optimum in Enterovirus C: 5.5 (assay at) [Spagnolo 2010]
Temperature optimum in Enterovirus C: 37 °C (assay at) [Spagnolo 2010]
Crystal structure in Enterovirus C: hanging drop vapor diffusion at 16°C using 12 mg/ml protein. Full-length enzyme at 2.0 A resolution, enzyme in complex with GTP at 2.35 A resolution, mutant enzyme G1A and and DELTA68 [Thompson 2004]; crystal structure of poliovirus 3CD protein, a virally encoded protease and precursor to the RNA-dependent RNA polymerase [Marcotte 2007]; hanging drop vapour diffusion method, with 2 M ammonium sulfate, 0.1 M HEPES (pH 7.0), and 0.3% Jeffamine M600 (pH 7.0) [Marcotte 2007]
Cloning in Enterovirus C: expression in Escherichia coli, a mutant is generated as a result of the deletion of a trinucleotide in the N-terminal portion of the coding region, pT7-POL(TRP-). The protein expressed from this mutant lacks a tryptophan residue normally present at the fifth amino acid from the N-terminal glycine. This protein has no detectable enzymatic activity. Mutant pT7-POL(AvII), which lacks the C-terminal 53 amino acids of the normal protein is also inactive [Plotch 1989]; expressed in Escherichia coli BL21(DE3)/pCG1 cells [Marcotte 2007]; expressed in Escherichia coli BL21 (DE3) pCG1 cells [Freistadt 2007]; expressed in Escherichia coli BL21(DE3) cells [Strauss 2007]
Purification in Enterovirus C: ammonium sulfate precipitation, Q-Sepharose column chromatography, and Superdex 200 gel filtration [Marcotte 2007]; Sepharose SPHP XK16/20 column chromatography, Q20 column chromatography, Q5 column chromatography, and UNO column chromatography [Freistadt 2007]
Application in Enterovirus C: drug development (the functional nature of multimeric arrays of RNA-dependent RNA polymerase supplies a target for antiviral compounds) [Spagnolo 2010]; pharmacology (targeting the active sites of polymerase molecules is not likely to be the best antiviral strategy, as inactivated polymerases do not inhibit replication of other viruses in the same cell and can, in fact, be useful in RNA replication complexes, because catalytically inactive polymerases participate productively in functional oligomer formation and catalysis) [Spagnolo 2010]; synthesis (the functional nature of multimeric arrays of RNA-dependent RNA polymerase provides an appreciation for enzymatic catalysis on membranous surfaces within cells) [Spagnolo 2010]
Names used in Enterovirus C: 3Dpol [Arnold 2004a, Gohara 2004, Marcotte 2007, Freistadt 2007]; RNA-dependent RNA polymerase [Arnold 2004a, Arnold 2004b, Gohara 2004, Thompson 2004, Boerner 2005, Marcotte 2007, Freistadt 2007, Strauss 2007, Kim 2019]; 3CD protein (precursor of the RNA-dependent RNA polymerase, although 3CD is a fully functional protease, it lacks polymerase activity) [Marcotte 2007]; polymerase 3Dpol [Freistadt 2007]; RDRP [Freistadt 2007, Shatskaya 2013b, Shu 2016, Kim 2019]; 3D polymerase [Spagnolo 2010]; RNA-dependent RNA polymerases [Spagnolo 2010]

Protein in Homo sapiens: studied in [Tonelli 2009, Wagner 2013]
Natural substrates and products in Homo sapiens: RNA polymerase II (PolII) acts as an RNA-dependent RNA polymerase to extend and destabilize a non-coding RNA. Pol II extends B2 RNA by 18 nt on its 3'-end in an internally templated reaction. The RNA product resulting from extension of B2 RNA by the Pol II RdRP can be removed from Pol II by a factor present in nuclear extracts [Wagner 2013]; nucleoside triphosphate + RNAn -> diphosphate + RNAn+1 (B2 RNA is a substrate for RNA dependent RNA polymerization by Pol II) [Wagner 2013]
Substrates and products in Homo sapiens: nucleoside triphosphate + RNAn -> diphosphate + RNAn+1 (B2 RNA is a substrate for RNA dependent RNA polymerization by Pol II. Extension of B2 RNA by Pol II occurs from the 3'-end and is internally templated and requires all four NTPs, mechanism, overview. No activity with B2 RNA mutated at C155 to G) [Wagner 2013]
Inhibitors (-) in Homo sapiens: 1-(2,5-difluorophenyl)-3-(2,5-difluorophenyl)triazene [Tonelli 2009]; 1-(2,5-difluorophenyl)-3-(3'-trifluoromethylphenyl)triazene [Tonelli 2009]; 1-(2,5-difluorophenyl)-3-phenyltriazene [Tonelli 2009]; 1-(2,5-difluorophenyl)azopyrrolidine [Tonelli 2009]; 1-(3,4-dichlorophenyl)azopyrrolidine [Tonelli 2009]; 1-(3-bromophenyl)azopiperidine [Tonelli 2009]; 1-(3-bromophenyl)azopyrrolidine [Tonelli 2009]; 1-(3-chloro)-3-phenyltriazene N-methyl [Tonelli 2009]; 1-(3-chlorophenyl)azopiperidine [Tonelli 2009]; 1-(3-chlorophenyl)azopyrrolidine [Tonelli 2009]; 1-(3-nitrophenyl)-3-(3'-nitrophenyl)triazene [Tonelli 2009]; 1-(3-nitrophenyl)-3-methyl-3-phenyltriazene [Tonelli 2009]; 1-(3-nitrophenyl)-3-phenyltriazene [Tonelli 2009]; 1-(3-nitrophenyl)azopiperidine [Tonelli 2009]; 1-(3-nitrophenyl)azopyrrolidine [Tonelli 2009]; 1-(3-trifluoromethylphenyl)azopyrrolidine [Tonelli 2009]; 1-(4-bromophenyl)azopiperidine [Tonelli 2009]; 1-(4-bromophenyl)azopyrrolidine [Tonelli 2009]; 1-(4-chlorophenyl)azopiperidine [Tonelli 2009]; 1-(4-chlorophenyl)azopyrrolidine [Tonelli 2009]; 1-(4-methoxyphenyl)azopyrrolidine [Tonelli 2009]; 1-(4-methylphenyl)-3-methyl-3-phenyltriazene [Tonelli 2009]; 1-(4-nitrophenyl)azopyrrolidine [Tonelli 2009]; 1-methyl-4-(2,5-difluorophenylazo)piperazine [Tonelli 2009]; 1-methyl-4-(phenylazo)piperazine [Tonelli 2009]; 1-phenyl-3-(3'-trifluoromethylphenyl)triazene [Tonelli 2009]; 1-phenyl-3-benzyltriazene [Tonelli 2009]; 1-phenyl-3-methyl-3-benzyltriazene [Tonelli 2009]; 1-phenyl-3-phenyltriazene [Tonelli 2009]; 1-phenyl-azopiperidine [Tonelli 2009]; 1-phenyl-azopyrrolidine [Tonelli 2009]; 1-phenylazo-4-oxopiperidine [Tonelli 2009]; 1-[1-(2,5-difluorophenyl)-3-(3-trifluoromethylphenyl)-triazen-3-yl]-N,N-dimethyl-3-propanamine [Tonelli 2009]; 1-[1-(2,5-difluorophenyl)-3-phenyltriazen-3-yl]-N,N-dimethyl-3-propanamine [Tonelli 2009]; 1-[1-(2,6-difluorophenyl)-3-phenyltriazen-3-yl]-N,N-dimethyl-3-propanamine [Tonelli 2009]; 1-[1-(3-nitrophenyl)-3-phenyltriazen-3-yl]-N,N-dimethyl-3-propanamine [Tonelli 2009]; 2'-C-ethynylcytidine [Tonelli 2009]; 2'-C-methylguanosine [Tonelli 2009]; 2,3-dimethyl-N-{[(1S,9aR)-9a-methyloctahydro-2H-quinolizin-1-yl]methyl}-4-[(E)-phenyldiazenyl]aniline [Tonelli 2009]; 2,3-dimethyl-N-{[(1S,9aR)-9a-methyloctahydro-2H-quinolizin-1-yl]methyl}-4-{(E)-[3-(trifluoromethyl)phenyl]diazenyl}aniline [Tonelli 2009]; 3-(3-nitrophenylazo)cytisine [Tonelli 2009]; 3-(4-chlorophenylazo)cytisine [Tonelli 2009]; 3-[(1S,9aR)-octahydro-2H-quinolizin-1-ylmethyl]-1-phenyl-3-(trifluoromethylphenyl)triazene [Tonelli 2009]
Inhibitors (-) in Homo sapiens: 4-phenylazo-1-(phenyl)piperazine [Tonelli 2009]; 4-phenylazo-1-(pyrimidin-2'-yl)piperazine [Tonelli 2009]; 4-[(E)-(2,4-difluorophenyl)diazenyl]-N-[[(1S,9aR)-9a-methyloctahydro-2H-quinolizin-1-yl]methyl]-5,6,7,8-tetrahydronaphthalen-1-amine} [Tonelli 2009]; 4-[(E)-(2,5-difluorophenyl)diazenyl]-N-[[(1S,9aR)-9a-methyloctahydro-2H-quinolizin-1-yl]methyl]-5,6,7,8-tetrahydronaphthalen-1-amine} [Tonelli 2009]; 6-azauridine [Tonelli 2009]; acycloguanosine [Tonelli 2009]; Ethyl 4-(phenylazo)-piperazincarboxylate [Tonelli 2009]; RdRp inhibition and antiviral potencies of the inhibitor compounds, overview [Tonelli 2009]; Mycophenolic acid [Tonelli 2009]; N'-[4-(2,5-difluorophenylazo)phenyl]-N,N-dimethylpropane-1,3-diamine [Tonelli 2009]; N'-[4-(2,6-difluorophenylazo)phenyl]-N,N-dimethylpropane-1,3-diamine [Tonelli 2009]; N,N-dimethyl-1-(1,3-diphenyltriazen-3-yl)-3-propanamine [Tonelli 2009]; N,N-dimethyl-1-[1-(4-nitrophenyl)-3-phenyltriazen-3-yl]-3-propanamine [Tonelli 2009]; N,N-dimethyl-1-[1-phenyl-3-(3-trifluoromethylphenyl)triazen-3-yl]-3-propanamine [Tonelli 2009]; N,N-dimethyl-1-[3-phenyl-1-(p-tolyl)triazen-3-yl]-3-propanamine [Tonelli 2009]; N,N-dimethyl-N'-4-(4'-tolylazo)phenylpropane-1,3-diamine [Tonelli 2009]; N,N-dimethyl-N'-[4-(3-nitrophenylazo)phenyl]propane-1,3-diamine [Tonelli 2009]; N,N-dimethyl-N'-[4-(4-nitrophenylazo)phenyl]propane-1,3-diamine [Tonelli 2009]; N-[[(1S,9aR)-9a-methyloctahydro-2H-quinolizin-1-yl]methyl]-4-[(E)-phenyldiazenyl]-5,6,7,8-tetrahydronaphthalen-1-amine} [Tonelli 2009]; N-[[(1S,9aR)-9a-methyloctahydro-2H-quinolizin-1-yl]methyl]-4-[(E)-[3-(trifluoromethyl)phenyl]diazenyl]-5,6,7,8-tetrahydronaphthalen-1-amine} [Tonelli 2009]; ribavirin [Tonelli 2009]; [N,N-dimethyl-N'-(4-phenylazophenyl)]propane-1,3-diamine [Tonelli 2009]; alpha-Amanitin (alpha-amanitin inhibits extension of B2 RNA by Pol II in vitro) [Wagner 2013]
Function in Homo sapiens: treatment of cells with a-amanitin or actinomycin D revealed that extension of B2 RNA by Pol II destabilizes the RNA [Wagner 2013]; physiological function (RNA polymerase II acts as an RNA-dependent RNA polymerase to extend and destabilize a non-coding RNA. Mammalian Pol II acts as an RdRP to control the stability of a cellular RNA by extending its 3'-end. Extended B2 RNA can repress transcription, but with decreased potency) [Wagner 2013]
Source tissue in Homo sapiens: MT-4 cell (CD4+ human T cells containing an integrated HTLV-1 genome) [Tonelli 2009]
Names used in Homo sapiens: RDRP [Tonelli 2009, Wagner 2013]; RNA-dependent RNA-polymerase [Tonelli 2009]; RNA-dependent RNA polymerase [Wagner 2013]

References:
[Plotch 1989] Plotch, S.J.; Palant, O.; Gluzman, Y. Purification and properties of Poliovirus RNA polymerase expressed in Escherichia coli (1989), J. Virol., 63, 216-225.
[Tershak 1982] Tershak, D.R. Inhibition of Poliovirus polymerase by guanidine in vitro (1982), J. Virol., 41, 313-318.
[Gohara 2000] Gohara, D.W.; Crotty, S.; Arnold, J.J.; Yoder, J.D.; Andino, R.; Cameron, C.E. Poliovirus RNA-dependent RNA polymerase (3Dpol): structural, biochemical, and biological analysis of conserved structural motifs A and B (2000), J. Biol. Chem., 275, 25523-25532.
[Arnold 2004a] Arnold, J.J.; Cameron, C.E. Poliovirus RNA-dependent RNA polymerase (3Dpol): pre-steady-state kinetic analysis of ribonucleotide incorporation in the presence of Mg2+ (2004), Biochemistry, 43, 5126-5137.
[Arnold 2004b] Arnold, J.J.; Gohara, D.W.; Cameron, C.E. Poliovirus RNA-dependent RNA polymerase (3Dpol): pre-steady-state kinetic analysis of ribonucleotide incorporation in the presence of Mn2+ (2004), Biochemistry, 43, 5138-5148.
[Gohara 2004] Gohara, D.W.; Arnold, J.J.; Cameron, C.E. Poliovirus RNA-dependent RNA polymerase (3Dpol): kinetic, thermodynamic, and structural analysis of ribonucleotide selection (2004), Biochemistry, 43, 5149-5158.
[Thompson 2004] Thompson, A.A.; Peersen, O.B. Structural basis for proteolysis-dependent activation of the poliovirus RNA-dependent RNA polymerase (2004), EMBO J., 23, 3462-3471.
[Boerner 2005] Boerner, J.E.; Lyle, J.M.; Daijogo, S.; Semler, B.L.; Schultz, S.C.; Kirkegaard, K.; Richards, O.C. Allosteric effects of ligands and mutations on poliovirus RNA-dependent RNA polymerase (2005), J. Virol., 79, 7803-7811.
[Marcotte 2007] Marcotte, L.L.; Wass, A.B.; Gohara, D.W.; Pathak, H.B.; Arnold, J.J.; Filman, D.J.; Cameron, C.E.; Hogle, J.M. Crystal structure of poliovirus 3CD protein: virally encoded protease and precursor to the RNA-dependent RNA polymerase (2007), J. Virol., 81, 3583-3596.
[Freistadt 2007] Freistadt, M.S.; Vaccaro, J.A.; Eberle, K.E. Biochemical characterization of the fidelity of poliovirus RNA-dependent RNA polymerase (2007), Virol. J., 4, 44.
[Strauss 2007] Strauss, D.M.; Wuttke, D.S. Characterization of protein-protein interactions critical for poliovirus replication: analysis of 3AB and VPg binding to the RNA-dependent RNA polymerase (2007), J. Virol., 81, 6369-6378.
[Tonelli 2009] Tonelli, M.; Vazzana, I.; Tasso, B.; Boido, V.; Sparatore, F.; Fermeglia, M.; Paneni, M.S.; Posocco, P.; Pricl, S.; La Colla, P.; Ibba, C.; Secci, B.; Collu, G.; Loddo, R. Antiviral and cytotoxic activities of aminoarylazo compounds and aryltriazene derivatives (2009), Bioorg. Med. Chem., 17, 4425-4440.
[Spagnolo 2010] Spagnolo, J.F.; Rossignol, E.; Bullitt, E.; Kirkegaard, K. Enzymatic and nonenzymatic functions of viral RNA-dependent RNA polymerases within oligomeric arrays (2010), RNA, 16, 382-393.
[Villordo 2009] Villordo, S.M.; Gamarnik, A.V. Genome cyclization as strategy for flavivirus RNA replication (2009), Virus Res., 139, 230-239.
[Shatskaya 2013b] Shatskaya, G.S.; Dmitrieva, T.M. Structural organization of viral RNA-dependent RNA polymerases (2013), Biochemistry (Moscow), 78, 231-235.
[Wagner 2013] Wagner, S.D.; Yakovchuk, P.; Gilman, B.; Ponicsan, S.L.; Drullinger, L.F.; Kugel, J.F.; Goodrich, J.A. RNA polymerase II acts as an RNA-dependent RNA polymerase to extend and destabilize a non-coding RNA (2013), EMBO J., 32, 781-790.
[Shu 2016] Shu, B.; Gong, P. Structural basis of viral RNA-dependent RNA polymerase catalysis and translocation (2016), Proc. Natl. Acad. Sci. USA, 113, E4005-E4014.
[Konkolova 2020] Konkolova, E.; Dejmek, M.; Hrebabecky, H.; Sala, M.; Boeserle, J.; Nencka, R.; Boura, E. Remdesivir triphosphate can efficiently inhibit the RNA-dependent RNA polymerase from various flaviviruses (2020), Antiviral Res., 182, 104899 .
[Kim 2019] Kim, H.; Ellis, V.D.; Woodman, A.; Zhao, Y.; Arnold, J.J.; Cameron, C.E. RNA-dependent RNA polymerase speed and fidelity are not the only determinants of the mechanism or efficiency of recombination (2019), Genes (Basel), 10, 968 .
[BRENDA reference 760229] BRENDA reference 760229